KRE29 (SGD:S000000840)
Organism: Saccharomyces cerevisiae S288C
Type: Gene Ontology causal activity model

Annotated activities:
- KRE29 acts in DNA repair [mutant phenotype: PMID 15738391]
Other statements:
- KRE29 (contributes to SUMO transferase activity (input SMC5; input YKU70)) [direct assay: PMID 15738391]
- KRE29 (located in cytoplasm) [high throughput direct assay: PMID 14562095]
- KRE29 (located in nucleus) [high throughput direct assay: PMID 14562095]
- KRE29 (part of Smc5-Smc6 complex) [direct assay: PMID 15738391]